A compound

[Properties]
  Formula: SiO2
  Exact mass: 59.9668
  Mol weight: 60.08

The compound described above: Crystalline silica
KEGG compound C16459
Also called: Quartz

[Comment]
  Silica, amorphous

[Cross-references]
  CAS: 14808-60-7
  PubChem: 47205755
  NIKKAJI: J43.598H
